dtl (denticleless E3 ubiquitin protein ligase adapter)
Danio rerio, UbiBrowser, known E3 ligase substrates

E3 family: DWD

Substrates (1):
- tp63 (tumor protein p63): PMID 31591562
